dovitinib; bis(lactic acid)
Type: chemical
Organism: Homo sapiens
Identifier: CID:56973714

Targets:
- dovitinib; bis(lactic acid) (chemical) down-regulates FLT3 by chemical inhibition. Other
- dovitinib; bis(lactic acid) (chemical) down-regulates KIT by chemical inhibition. Other